One subsystem of OptFlux repository model iAbaylyiV4, a genome-scale metabolic model of Acinetobacter baylyi ADP1: 1 reaction and 2 genes.
The model file names no subsystems; reactions are grouped by the subsystem or pathway that their identifiers have in BiGG, VMH, KEGG or MetaCyc, so a group may be only a fragment of its pathway.

1. glycolaldehyde dehydrogenase
   nad + h2o + glycolaldehyde <=> nadh + glycolate  (cytosol)
   Genes: exaC [ACIAD2018] or tgnC [ACIAD2542]

Subsystem: D-arabinose degradation I